# nucleotide sugar epimerase/dehydratase WbpM (wbpM, PA3141)

Organism: Pseudomonas aeruginosa PAO1
Location: Cytoplasmic Membrane
General function: lipopolysaccharide biosynthetic process, biosynthetic process, O antigen biosynthetic process, N-acetylglucosamine biosynthetic process
Specific function: catalytic activity